Signed signalling graph, receptors to effectors. Organism: Homo sapiens.

sphingosine 1-phosphate activates (+) S1PR1; S1PR2; S1PR3; S1PR4; S1PR5
S1PR5 activates (+) GNAI1; GNA13
S1PR4 activates (+) GNAI1; GNA13
S1PR3 activates (+) GNAI1; GNAQ; GNA13
S1PR2 activates (+) GNAI1; GNAQ; GNA13
GNA13 (any of GNA13, GNA12) activates (+) RHOA
RHOA activates (+) ROCK1
ROCK1 (any of ROCK1, ROCK2) activates (+) PTEN; NFKB1
NFKB1 (any of NFKB1, RELA) activates (+) Apoptosis / Host-virus interaction
PTEN activates (+) Apoptosis
GNAQ activates (+) PLCB1
S1PR1 activates (+) GNAI1
GNAI1 (any of GNAI1, GNAI2, GNAI3) activates (+) HRAS; PLCB1; PIK3R5
PIK3R5 (any of PIK3R5, PIK3CA, PIK3CB, PIK3CD, PIK3CG, PIK3R1, PIK3R2, PIK3R3) activates (+) RAC1; 1-phosphatidyl-1D-myo-inositol 3,4,5-trisphosphate
1-phosphatidyl-1D-myo-inositol 3,4,5-trisphosphate activates (+) PDPK1
PDPK1 activates (+) AKT3
AKT3 (any of AKT3, AKT1, AKT2) activates (+) NOS3
NOS3 activates (+) nitric oxide
RAC1 (any of RAC1, RAC2, RAC3) activates (+) Transcription regulation
PLCB1 (any of PLCB1, PLCB2, PLCB3, PLCB4) activates (+) 1D-myo-inositol 1,4,5-trisphosphate; diglyceride
diglyceride activates (+) PRKCA
PRKCA (any of PRKCA, PRKCB, PRKCG) activates (+) Apoptosis / Biological rhythms
HRAS (any of HRAS, KRAS, NRAS) activates (+) RAF1
RAF1 activates (+) MAP2K1
MAP2K1 (any of MAP2K1, MAP2K2) activates (+) MAPK1
MAPK1 (any of MAPK1, MAPK3) activates (+) Apoptosis
TNF activates (+) TNFRSF1A
TNFRSF1A activates (+) NSMAF; TRADD
TRADD activates (+) TRAF2
TRAF2 activates (+) SPHK2
NSMAF activates (+) SMPD2
SMPD2 activates (+) ceramide
peroxynitrite activates (+) SMPD1
FCER1A FYN (any of FCER1A, MS4A2, FCER1G, FYN) activates (+) GAB2
GAB2 activates (+) PIK3R5
PIK3R5 (any of PIK3R5, PIK3CA, PIK3CB, PIK3CD, PIK3CG, PIK3R1, PIK3R2, PIK3R3) activates (+) 1-phosphatidyl-1D-myo-inositol 3,4,5-trisphosphate
1-phosphatidyl-1D-myo-inositol 3,4,5-trisphosphate activates (+) PLD1
PLD1 (any of PLD1, PLD2) activates (+) SPHK2
adenosine activates (+) ADORA1
C00306 activates (+) ADORA1
ADORA1 (any of ADORA1, ADORA3, OPRD1, BDKRB2) activates (+) GNAI1
GNAI1 (any of GNAI1, GNAI2, GNAI3) activates (+) PLCB1
PLCB1 (any of PLCB1, PLCB2, PLCB3, PLCB4) activates (+) PRKCE
PRKCE activates (+) SPHK2
MAPK1 (any of MAPK1, MAPK3) activates (+) SPHK2
SPHK2 (any of SPHK2, SPHK1) activates (+) ceramide
ceramide activates (+) CTSD; MAP3K5; PRKCZ; PPP2R3B
PPP2R3B (any of PPP2R3B, PPP2R3C, PPP2CA, PPP2CB, PPP2R1A, PPP2R1B, PPP2R2A, PPP2R2B, PPP2R2C, PPP2R3A, PPP2R5A, PPP2R5B, PPP2R5C, PPP2R5D, PPP2R5E, PPP2R2D) inhibits (-) AKT3; TP53 BCL2
PRKCZ inhibits (-) AKT3
MAP3K5 activates (+) MAPK8; MAPK14
MAPK14 (any of MAPK14, MAPK11, MAPK13, MAPK12) activates (+) BAX
MAPK14 (any of MAPK14, MAPK11, MAPK13, MAPK12) inhibits (-) AKT3
AKT3 (any of AKT3, AKT1, AKT2) activates (+) TP53 BCL2
TP53 BCL2 activates (+) Apoptosis
MAPK8 (any of MAPK8, MAPK9, MAPK10) activates (+) BAX
BAX activates (+) Apoptosis
CTSD activates (+) BID
BID activates (+) BAX

Genes (99): ADORA1, ADORA3, AKT1, AKT2, AKT3, BAX, BCL2, BDKRB2, BID, CTSD, FCER1A, FCER1G, FYN, GAB2, GNA12, GNA13, GNAI1, GNAI2, GNAI3, GNAQ, HRAS, KRAS, MAP2K1, MAP2K2, MAP3K5, MAPK1, MAPK10, MAPK11, MAPK12, MAPK13, MAPK14, MAPK3, MAPK8, MAPK9, MS4A2, NFKB1, NOS3, NRAS, NSMAF, OPRD1, PDPK1, PIK3CA, PIK3CB, PIK3CD, PIK3CG, PIK3R1, PIK3R2, PIK3R3, PIK3R5, PLCB1, PLCB2, PLCB3, PLCB4, PLD1, PLD2, PPP2CA, PPP2CB, PPP2R1A, PPP2R1B, PPP2R2A, PPP2R2B, PPP2R2C, PPP2R2D, PPP2R3A, PPP2R3B, PPP2R3C, PPP2R5A, PPP2R5B, PPP2R5C, PPP2R5D, PPP2R5E, PRKCA, PRKCB, PRKCE, PRKCG, PRKCZ, PTEN, RAC1, RAC2, RAC3, RAF1, RELA, RHOA, ROCK1, ROCK2, S1PR1, S1PR2, S1PR3, S1PR4, S1PR5, SMPD1, SMPD2, SPHK1, SPHK2, TNF, TNFRSF1A, TP53, TRADD, TRAF2

Pathway: Sphingolipid signaling pathway